2-sulfanyl-N6-dimethylallyladenosine37 in tRNA (cpd33952) in ModelSEED biochemistry

formula C15H19N5O10P2R2S, charge -2; SMILES *OP(=O)([O-])OC[C@H]1O[C@@H](n2cnc3c(NCC=C(C)C)[nH]c(=S)nc32)[C@H](O)[C@@H]1OP(=O)([O-])O*

Synonyms: 2-thio-N6-dimethylallyladenosine37 in tRNA; 2-thio-N(6)-dimethylallyladenosine(37) in tRNA; N6-(3-methylbut-2-en-1-yl)-2-thioadenosine37 in tRNA; a tRNA containing 2-thio-N6-dimethylallyladenosine37; tRNA-(2-thio-N6-dimethylallyladenosine37)

MetaCyc CPD-15360

Formed in:
- S-Adenosyl-L-methionine + Donor-H2 + N-6-isopentyl adenosine-37 tRNA + Sulfurated-Sulfur-Acceptors <=> L-Methionine + H+ + 5'-Deoxyadenosine + Acceptor + Unsulfurated-Sulfur-Acceptors + 2-sulfanyl-N6-dimethylallyladenosine37 in tRNA (rxn47743)
- S-Adenosyl-L-methionine + Donor-H2 + N(6)-dimethylallyladenosine(37) in tRNA + [sulfur carrier]-SH <=> L-Methionine + H+ + 5'-Deoxyadenosine + Sulfur-Acceptors + 2-sulfanyl-N6-dimethylallyladenosine37 in tRNA + [sulfur carrier]-H (rxn50494)
Consumed in:
- S-Adenosyl-L-methionine + 2-sulfanyl-N6-dimethylallyladenosine37 in tRNA <=> S-Adenosyl-homocysteine + H+ + ms2i6A (rxn40904)